Compound: Tellimagrandin I
KEGG compound C10241
Also called: 1-Desgalloyleugeniin

## Properties
- Formula: C34H26O22
- Exact mass: 786.0916
- Mol weight: 786.55

## Classification
- Phytochemical compounds > Others > Tannins and galloyl derivatives > Ellagitannins

## Cross-references
- CAS: 79786-08-6
- PubChem: 12427
- KNApSAcK: C00002938
- NIKKAJI: J339.288K
